Ms4a10 (MGI:MGI:1917076)
GO-CAM causal activity model. Organism: Mus musculus.

Annotated activities:
- Ms4a10 has protein binding; input Ms4a10 [physical interaction: PMID 11591653]
- Ms4a10 has protein binding; input Fam241b [physical interaction: PMID 11591653]